Organism: Homo sapiens
Source: DisGeNet, disease

Members (3):
1. ZP1, ZP2, ZP3

Category: OOCYTE MATURATION DEFECT 1